cis-dodec-5-enoyl-[acyl-carrier protein] (cpd15415) in ModelSEED biochemistry

formula C23H41N2O8PRS, charge -1, mass 537.0

Synonyms: cis-dodec-5-enoyl-[acyl-carrier protein] (n-C12:1)

BiGG cddec5eACP

Formed in:
- NADH + H+ + trans-3-cis-5-dodecenoyl-[acyl-carrier protein] <=> NAD + cis-dodec-5-enoyl-[acyl-carrier protein] (rxn08386, EC 1.3.1.9)
- NADPH + H+ + trans-3-cis-5-dodecenoyl-[acyl-carrier protein] <=> NADP + cis-dodec-5-enoyl-[acyl-carrier protein] (rxn08387, EC 1.3.1.10)
Consumed in:
- Malonyl-acyl-carrierprotein- + cis-dodec-5-enoyl-[acyl-carrier protein] <=> CO2 + ACP + 3-oxo-cis-myristol-7-eoyl-[acyl-carrier protein] (rxn07998, EC 2.3.1.41)